# AmtR regulon

Organism: Rhodococcus erythropolis PR4
Source: RegPrecise 3
Regulator type: Transcription factor
Regulation mode: repressor
Size: 5 genes in 2 operons
Method: comparative genomics reconstruction; positions are relative to the first gene's start codon

Regulated operons:
Operon uctT-amt1-amt2-ucaA
  Site: GAAAACTATCAATCGACAGTTATT at -58 (score 6.9)
  uctT (RER_29520): Urea carboxylase-related transporter, Amino acid permease family
  amt1 (RER_29530): Urea carboxylase-related aminomethyltransferase (EC 2.1.2.10)
  amt2 (RER_29540): Urea carboxylase-related aminomethyltransferase (EC 2.1.2.10)
  ucaA (RER_29550): Urea carboxylase (EC 6.3.4.6)
Operon amtR
  Site: AATAACTGTCGATTGATAGTTTTC at -172 (score 7.1)
  amtR (RER_29510): Transcriptional regulator of urea utilization, TetR family

Biological process: Nitrogen metabolism
Effector: GlnK-AMP, signal transduction protein
Regulator family: TetR
Regulator locus tag: RER_29510
Regulog: AmtR - Nocardiaceae
